16-Hydroxypalmitate (cpd19486) in ModelSEED biochemistry

formula C16H31O3, charge -1, mass 272.0; SMILES O=C([O-])CCCCCCCCCCCCCCCO; InChIKey UGAGPNKCDRTDHP-UHFFFAOYSA-M

Synonyms: 16-Hydroxypalmitic acid; 16-hydroxy-hexadecanoate; 16-hydroxy-hexadecanoic acid; 16-hydroxyhexadecanoate; juniperate; omega-hydroxy-hexadecanoate; omega-hydroxy-palmitate

KEGG C18218; MetaCyc 16-HYDROXYPALMITATE; ChEBI 55329; BiGG whhdca

Formed in:
- NADPH + O2 + H+ + Palmitate => H2O + NADP + 16-Hydroxypalmitate (rxn16289, EC 1.14.-.-, 1.14.13.-)
- NADPH + O2 + Palmitate => NADP + 16-Hydroxypalmitate (rxn30769)
- O2 + Palmitate + reduced [NADPH--hemoprotein reductase] <=> H2O + H+ + 16-Hydroxypalmitate + oxidized [NADPH--hemoprotein reductase] (rxn51121)
Consumed in:
- Feruloyl-CoA + 16-Hydroxypalmitate <=> CoA + 16-Feruloyloxypalmitate (rxn15971, EC 2.3.1.188)
- 16-Hydroxypalmitate => 2 H+ + 16-Oxo-palmitate (rxn16286, EC 1.1.-.-)
- NADPH + O2 + H+ + 16-Hydroxypalmitate => H2O + NADP + 10,16-Dihydroxyhexadecanoic acid (rxn16298, EC 1.14.-.-)
- NADP + 16-Hydroxypalmitate <=> NADPH + H+ + 16-Oxo-palmitate (rxn25847, EC 1.1.1.-)
- NADPH + O2 + 16-Hydroxypalmitate => NADP + 10,16-Dihydroxyhexadecanoic acid (rxn30770)
- O2 + 16-Hydroxypalmitate => H2O2 + 16-Oxo-palmitate (rxn37246)
- ATP + CoA + 16-Hydroxypalmitate <=> PPi + AMP + 16-hydroxy-hexadecanoyl-CoA (rxn42755)
- Sinapoyl-CoA + 16-Hydroxypalmitate <=> CoA + (E)-16-(3-(4-hydroxy-3,5-dimethoxyphenyl)acryloyloxy)hexadecanoic acid (rxn43276)
- NAD + 16-Hydroxypalmitate <=> NADH + H+ + 16-Oxo-palmitate (rxn54971)